One subsystem of papla-GEM, a genome-scale metabolic model of Papiliotrema laurentii: 22 reactions and 17 genes.

- ATP + N-acetyl-L-glutamate => ADP + N-acetyl-L-gamma-glutamyl phosphate in the mitochondrion. acetylglutamate kinase (EC 1.2.1.38, 2.7.2.8), encoded by PAPLA_05810.
- H+ + N-acetyl-L-gamma-glutamyl phosphate + NADPH => 2-acetamido-5-oxopentanoate + NADP(+) + phosphate in the mitochondrion. N-acetyl-g-glutamyl-phosphate reductase (EC 1.2.1.38, 2.7.2.8), encoded by PAPLA_05810.
- 2-acetamido-5-oxopentanoate + L-glutamate => 2-oxoglutarate + N(2)-acetyl-L-ornithine in the mitochondrion. acteylornithine transaminase (EC 2.6.1.11), encoded by PAPLA_05430.
- 2-oxoglutarate + L-alanine <=> L-glutamate + pyruvate in the mitochondrion. L-alanine transaminase (EC 2.6.1.2), encoded by PAPLA_00451.
- L-glutamate + oxaloacetate => 2-oxoglutarate + L-aspartate in the mitochondrion. aspartate transaminase (EC 2.6.1.1), encoded by PAPLA_05055 or PAPLA_05474 or PAPLA_05606.
- 2-oxoglutarate + erythro-4-hydroxy-L-glutamic acid => 4-hydroxy-2-oxoglutarate + L-glutamate in the mitochondrion. L-erythro-4-hydroxyglutamate:2-oxoglutarate aminotransferase (EC 2.6.1.1), encoded by PAPLA_05055 or PAPLA_05474 or PAPLA_05606.
- acetyl-CoA + L-glutamate => CoA + H+ + N-acetyl-L-glutamate in the mitochondrion. N-acteylglutamate synthase (EC 2.3.1.1, 2.3.1.35), encoded by PAPLA_03121.
- L-glutamate + N(2)-acetyl-L-ornithine => N-acetyl-L-glutamate + ornithine in the mitochondrion. ornithine transacetylase (EC 2.3.1.1, 2.3.1.35), encoded by PAPLA_03121.
- 3 H+ + H2O + urea-1-carboxylic acid => 2 ammonium + 2 CO2 in the cytoplasm. allophanate hydrolase (EC 3.5.1.54, 6.3.4.6), encoded by PAPLA_04166 or PAPLA_05598 or PAPLA_05918.
- H2O + L-arginine => ornithine + urea in the cytoplasm. arginase (EC 3.5.3.1), encoded by PAPLA_00420.
- carbamoyl phosphate + ornithine => H+ + L-citrulline + phosphate in the cytoplasm. ornithine carbamoyltransferase (EC 2.1.3.3), encoded by PAPLA_01021.
- ATP + L-aspartate + L-citrulline <=> (N(omega)-L-arginino)succinic acid + AMP + diphosphate + H+ in the cytoplasm. argininosuccinate synthase (EC 6.3.4.5), encoded by PAPLA_02542.
- (N(omega)-L-arginino)succinic acid <=> fumarate + L-arginine in the cytoplasm. argininosuccinate lyase (EC 4.3.2.1), encoded by PAPLA_01011.
- ATP + bicarbonate + urea => ADP + H+ + phosphate + urea-1-carboxylic acid in the cytoplasm. urea carboxylase (EC 3.5.1.54, 6.3.4.6), encoded by PAPLA_04166 or PAPLA_05598 or PAPLA_05918.
- 2-oxoglutarate + L-aspartate <=> L-glutamate + oxaloacetate in the cytoplasm. aspartate transaminase (EC 2.6.1.1), encoded by PAPLA_05474 or PAPLA_05606.
- H2O + L-glutamate + NAD => 2-oxoglutarate + ammonium + H+ + NADH in the cytoplasm. glutamate dehydrogenase (NAD) (EC 1.4.1.2), encoded by PAPLA_02490.
- 2-oxoglutarate + ammonium + H+ + NADPH => H2O + L-glutamate + NADP(+) in the cytoplasm. glutamate dehydrogenase (NADP) (EC 1.4.1.4), encoded by PAPLA_00639.
- ammonium + ATP + L-glutamate => ADP + H+ + L-glutamine + phosphate in the cytoplasm. glutamine synthetase (EC 6.3.1.2), encoded by PAPLA_01645.
- 2-oxoglutarate + erythro-4-hydroxy-L-glutamic acid => 4-hydroxy-2-oxoglutarate + L-glutamate in the cytoplasm. L-erythro-4-hydroxyglutamate:2-oxoglutarate aminotransferase (EC 2.6.1.1), encoded by PAPLA_05474 or PAPLA_05606.
- 2-oxoglutarate + L-aspartate <=> L-glutamate + oxaloacetate in the peroxisome. aspartate transaminase (EC 2.6.1.1), encoded by PAPLA_05474 or PAPLA_05606.
- 3-(4-hydroxyphenyl)pyruvate + L-glutamate => 2-oxoglutarate + L-tyrosine in the peroxisome. tyrosine transaminase (EC 2.6.1.1), encoded by PAPLA_05474 or PAPLA_05606.
- 2-oxoglutarate + erythro-4-hydroxy-L-glutamic acid => 4-hydroxy-2-oxoglutarate + L-glutamate in the peroxisome. L-erythro-4-hydroxyglutamate:2-oxoglutarate aminotransferase (EC 2.6.1.1), encoded by PAPLA_05474 or PAPLA_05606.

Genes: PAPLA_05810, PAPLA_05430, PAPLA_04166, PAPLA_05598, PAPLA_05918, PAPLA_00420, PAPLA_01011, PAPLA_02542, PAPLA_05474, PAPLA_05606, PAPLA_05055, PAPLA_02490, PAPLA_00639, PAPLA_01645, PAPLA_00451, PAPLA_03121, PAPLA_01021

Subsystem: Arginine biosynthesis